MNXR195719: S-adenosyl-L-methionine:3,4-dihydroxy-trans-cinnamate 3-O-methyltransferase

Reaction: S-adenosyl-L-homocysteine + H(+) + (E)-ferulate = S-adenosyl-L-methionine + (E)-caffeate
Mass and charge balanced.
EC numbers: 2.1.1.68 (caffeate O-methyltransferase)

The same reaction in each source database:
- KEGG R03366 (S-adenosyl-L-methionine:3,4-dihydroxy-trans-cinnamate 3-O-methyltransferase): S-Adenosyl-L-methionine + Caffeate <=> S-Adenosyl-L-homocysteine + Ferulate
- MetaCyc RXN-1104: S-adenosyl-L-methionine + trans-caffeate => H+ + ferulate + S-adenosyl-L-homocysteine
- Rhea 20225: (E)-caffeate + S-adenosyl-L-methionine = (E)-ferulate + S-adenosyl-L-homocysteine + H(+)
- ModelSEED rxn02414 (S-Adenosyl-L-methionine:3,4-dihydroxy-trans-cinnamate 3-O-methyltransferase; 3-O-methyltransferase; R03366; S-Adenosyl-L-methionine:3,4-dihydroxy-trans-cinnamate; S-adenosyl-L-methionine:3,4-dihydroxy-trans-cinnamate 3-O-methyltransferase; S-adenosyl-L-methionine:caffeic acid-O-methyltransferase; caffeate 3-O-methyltransferase; caffeate O-methyltransferase; caffeate methyltransferase): S-Adenosyl-L-methionine + Caffeate = S-Adenosyl-homocysteine + H+ + Ferulate
